Organism: Arabidopsis thaliana
Source: AraCyc PMN 17

Reactions in order:
1. UDP-α-D-glucose + a 1,3-β-D-glucan => a 1,3-β-D-glucan + UDP (EC 2.4.1.34)
   enzyme: 1,3-beta-glucan synthase, encoded by AT2G30680, AT1G05570, AT3G14780, AT4G03550, AT5G36870, AT4G04970, AT2G31960, AT5G13000, AT2G36850, AT3G07160, AT2G13680, AT3G59100, AT3G14570
   enzyme: callose synthase, encoded by AT1G06490; evidence: PMID 21098675, 21175885. Note: CalS7 (Callose Synthase 7), aslo known as GSL7 (Glucan Synthase-Like 7), appears to function as a callose synthase enzyme based on the reduced amount of callose observed in the sieve plates of gsl7(calS7) mutants [PMID 21098675, 21175885]. Sieve plates connect adjacent phloem cells together and the size and distribution of the callose-lined pores are important determinants of the flow of nutrients through the phloem of Arabidopsis plants [PMID 21098675]. GSL7 / CalS7 transcripts are expressed in the sieve elements of phloem. The slowed assimilate transport measured in gsl7 mutants may contribute to their reduced inflorescence growth [PMID 21098675]. Interestingly, CalS7 is co-expressed with two sucrose synthase genes in the phloem (SUS5 and SUS6) indicating that these two enzymes may play a special role in supplying the UDP-D-glucose required for callose formation by CalS7 [PMID 21098675]. Wound-induced callose deposition as well as pollen formation are also compromised in cs7 mutants indicating that these other processes also involve the activity of the CalS7 enzyme [PMID 21175885].

Genes (14): AT2G30680, CALS1, AT3G14780, GSL05, GSL09, GSL1, CalS7, GSL03, GSL12, GSL8, GSL10, CALS5, GSL11, GSL04

This is the pathway 1,3-β-D-glucan biosynthesis

Identifier: PWY-6773
Pathway class: Polysaccharide Biosynthesis
References: PMID 14555698

Summary:
Supporting evidence for this pathway in Arabidopsis thaliana col: This pathway is on the list of Accept-If-Predicted Pathways (AIPP) generated for the COMET project, which includes pathways that are present widely throughout the plant kingdom. The AIPP list contains pathways that are automatically accepted if they are predicted for any plant species database. However, AIPP pathways are not automatically imported into databases if they are not predicted by the Pathologic program. Summary from MetaCyc: There are many types of biological 1,3-β-D-glucans - for example callose, chrysolaminarin, curdlan, laminaran, paramylon, and zymosan, to name a few. The basic structure of these polymers is a linear chain of β-D-glucose residues, connected by 1,3 linkages. Some of the polymers contain only 1,3 linkages, while others have some additional 1,4 or 1,6 linkages. While the different polymers, which are formed by different organisms, vary in their characteristics, they are all formed by the same type of enzyme, EC 2.4.1.34, which transfers a glucose molecule from UDP-α-D-glucose to the C3 position of a nascent polymer.
